GMP biosynthesis in Mycobacterium tuberculosis (strain ATCC 25618 / H37Rv)

Class: Purine metabolism

Sub-pathway: GMP from XMP (L-Gln route)
Step 1 of 1: GMP synthase [glutamine-hydrolyzing], gene guaA (Rv3396c), UniProt P9WMS7, EC 6.3.5.2
  XMP + L-glutamine + ATP + H2O = GMP + L-glutamate + AMP + diphosphate + 2 H(+) [RHEA:11680] PMID:22119138
